Pathway figure: Proposed hybrid terpenoid-alkaloid biosynthetic pathway for dendrobine in T
Paper: Gold nanoparticle-mediated metabolic engineering in Trichoderma longibrachiatum MD33 unveils a hybrid terpenoid-alkaloid pathway for enhanced dendrobine biosynthesis. Surendra Sarsaiya, et al. Microb Cell Fact. 2026;25(NA). PMC12910941, F6
Text mining of the figure suggests these Homo sapiens genes: ODC1, COMT, TF

Caption: Proposed hybrid terpenoid-alkaloid biosynthetic pathway for dendrobine in T. longibrachiatum MD33 and the elicitation mechanism of CH-AuNPs. A: Proposed Biosynthetic Route: The pathway integrates the mevalonate (MVA)-derived sesquiterpenoid scaffold with an ornithine-derived piperidine moiety. Key proposed steps include: (1) MVA pathway leading to Farnesyl Pyrophosphate (FPP); (2) Cyclization of FPP by a Sesquiterpene Synthase (TPS) to form the dendrobane core; (3) Biosynthesis of the piperidine moiety from ornithine via Ornithine Decarboxylase (ODC); (4) Conjugation of the two moieties by a putative Prenyltransferase (PTR); (5) Hydroxylation by a Cytochrome P450 monooxygenase (CYP71D1); and (6) O-Methylation by an O-Methyltransferase (COMT) to yield dendrobine. The final chemical structure of dendrobine is shown. B: CH-AuNP Elicitation Mechanism: Dose-dependent effect of precursor-loaded CH-AuNPs on the pathway: Low/Optimal doses (0.5–10.0 mg/L) enhance precursor delivery and upregulate pathway genes (HMGR, FPPS, TPS, ODC, CYP71D1, COMT) via a controlled oxidative stress response, leading to increased dendrobine synthesis. High doses (≥ 20.0 mg/L) cause excessive oxidative stress, disrupt metabolism, and inhibit production. AcCoA Acetyl-CoA, FPP Farnesyl Pyrophosphate
